Pathway figure: Graphical sketch of the expression and inhibition of different pathways
Paper: Differentiation antagonizing non-protein coding RNA modulates the proliferation, migration, and angiogenesis of glioma cells by targeting the miR-216a/LGR5 axis and the PI3K/AKT signaling pathway. Wei Wang, et al. Onco Targets Ther. 2019;12:2439-2449. PMC6497507, Figure 8
Text mining of the figure suggests these Homo sapiens genes: AKT1, AKT2, PIK3CD, AKT3, PIK3R4, PIK3CA, PIK3R6, PIK3R5, PIK3R3, LGR5, PIK3CG, PIK3CB
